One subsystem of Published model iMO1056, a genome-scale metabolic model of Pseudomonas aeruginosa PAO1: 6 reactions and 22 genes.
The model file names no subsystems; reactions are grouped by the subsystem or pathway that their identifiers have in BiGG, VMH, KEGG or MetaCyc, so a group may be only a fragment of its pathway.

1. L-arginine transport via ABC system, EC 3.6.3.21
   L-Arginine [extracellular] + ATP [cytosol] + H2O [cytosol] -> ADP [cytosol] + L-Arginine [cytosol] + H+ [cytosol] + Phosphate [cytosol]
   Genes: (aotJ and aotM and aotP and aotQ) or (PA1256 and PA1257 and PA1258 and PA1260) or (PA5152 and PA5153 and PA5154 and PA5155)

2. L-asparagine transport via ABC system
   L-Asparagine [extracellular] + ATP [cytosol] + H2O [cytosol] -> ADP [cytosol] + L-Asparagine [cytosol] + H+ [cytosol] + Phosphate [cytosol]
   Genes: PA3858

3. L-lysine transport via ABC system, EC 3.6.3.21
   ATP [cytosol] + H2O [cytosol] + L-Lysine [extracellular] -> ADP [cytosol] + H+ [cytosol] + L-Lysine [cytosol] + Phosphate [cytosol]
   Genes: (PA1256 and PA1257 and PA1258 and PA1260) or ((PA1256 or PA5074) and PA1260 and PA1257 and PA1258)

4. nitrate transport via ABC system
   ATP [cytosol] + H2O [cytosol] + Nitrate [extracellular] -> ADP [cytosol] + H+ [cytosol] + Nitrate [cytosol] + Phosphate [cytosol]
   Genes: PA2328 and PA2327 and PA2329

5. L-Serine transport via ABC system
   ATP [cytosol] + H2O [cytosol] + L-Serine [extracellular] -> ADP [cytosol] + H+ [cytosol] + Phosphate [cytosol] + L-Serine [cytosol]

6. L-threonine transport via ABC system
   ATP [cytosol] + H2O [cytosol] + L-Threonine [extracellular] -> ADP [cytosol] + H+ [cytosol] + Phosphate [cytosol] + L-Threonine [cytosol]
   Genes: braC and braD and braE and braF and braG

Genes: aotJ, aotM, aotP, aotQ, PA1256, PA1257, PA1258, PA1260, PA5152, PA5153, PA5154, PA5155, PA3858, PA5074, PA2328, PA2327, PA2329, braC, braD, braE, braF, braG

Subsystem: ATP-driven transport